RHEA:85247: NADPH:quinone reductase

Enzyme classification: EC 1.6.5.5, NADPH:quinone reductase
Equation: 2 9,10-phenanthroquinone + NADPH + H(+) = 2 9,10-phenanthrosemiquinone + NADP(+)
Left side:
- 2 x 9,10-phenanthroquinone: CHEBI:37454; formula C14H8O2, charge 0; SMILES O=C1C(=O)c2ccccc2-c2ccccc21
- NADPH [NADPH(4−)]: CHEBI:57783; formula C21H26N7O17P3, charge -4; SMILES NC(=O)C1=CN([C@@H]2O[C@H](COP(=O)([O-])OP(=O)([O-])OC[C@H]3O[C@@H](n4cnc5c(N)ncnc54)[C@H](OP(=O)([O-])[O-])[C@@H]3O)[C@@H](O)[C@H]2O)C=CC1
- H(+) [hydron]: CHEBI:15378; formula H, charge 1; SMILES [H+]
Right side:
- 2 x 9,10-phenanthrosemiquinone: CHEBI:234267; formula C14H9O2, charge 0; SMILES [O]c1c(O)c2ccccc2c2ccccc12
- NADP(+) [NADP(3−)]: CHEBI:58349; formula C21H25N7O17P3, charge -3; SMILES NC(=O)c1ccc[n+]([C@@H]2O[C@H](COP(=O)([O-])OP(=O)([O-])OC[C@H]3O[C@@H](n4cnc5c(N)ncnc54)[C@H](OP(=O)([O-])[O-])[C@@H]3O)[C@@H](O)[C@H]2O)c1
Reaction SMILES (left to right): O=C1C(=O)C2=C\C=C/C=C\2C2=CC=CC=C12.O=C1C(=O)C2=C\C=C/C=C\2C2=CC=CC=C12.NC(=O)C1=CN([C@@H]2O[C@H](COP(=O)([O-])OP(=O)([O-])OC[C@H]3O[C@@H](N4C=NC5=C4N=CN=C5N)[C@H](OP(=O)([O-])[O-])[C@@H]3O)[C@@H](O)[C@H]2O)C=CC1.[H+]>>[O]/C1=C(\O)C2=CC=CC=C2C2=CC=CC=C21.[O]/C1=C(\O)C2=CC=CC=C2C2=CC=CC=C21.NC(=O)C1=CC=C[N+]([C@@H]2O[C@H](COP(=O)([O-])OP(=O)([O-])OC[C@H]3O[C@@H](N4C=NC5=C4N=CN=C5N)[C@H](OP(=O)([O-])[O-])[C@@H]3O)[C@@H](O)[C@H]2O)=C1
Status: approved, chemically balanced.

Enzymes curated in Swiss-Prot (15 proteins, 12 organisms):
- Bos taurus (Bovine): CRYZ, Zeta-crystallin (O97764; experimental; PMID:9154917)
- Cavia porcellus (Guinea pig): CRYZ, Zeta-crystallin (P11415; experimental; PMID:9154917)
- Homo sapiens (Human): CRYZ, Zeta-crystallin (Q08257; experimental; PMID:17497241); VAT1, NADPH-dependent quinone oxidoreductase VAT1 (Q99536; experimental; PMID:33483563)
- Saccharomyces cerevisiae (strain ATCC 204508 / S288c) (Baker's yeast): ZTA1, Zeta-crystallin (P38230; experimental; PMID:17497241, PMID:21820057)
- Danio rerio (Zebrafish) (Brachydanio rerio): vat1, NADPH-dependent quinone oxidoreductase VAT1 (Q8JFV8; by similarity)
- Lama guanicoe (Guanaco) (Lama glama guanicoe): CRYZ, Zeta-crystallin (Q28452; by similarity)
- Leishmania amazonensis: Zeta-crystallin (P42865; by similarity)
- Mus musculus (Mouse): Cryz, Zeta-crystallin (P47199; by similarity); Vat1, NADPH-dependent quinone oxidoreductase VAT1 (Q62465; by similarity)
- Pongo abelii (Sumatran orangutan) (Pongo pygmaeus abelii): CRYZ, Zeta-crystallin (Q5R4S7; by similarity)
- Rattus norvegicus (Rat): Vat1, NADPH-dependent quinone oxidoreductase VAT1 (Q3MIE4; by similarity); Cryz, Zeta-crystallin (Q6AYT0; by similarity)
- Schizosaccharomyces pombe (strain 972 / ATCC 24843) (Fission yeast): zta1, Zeta-crystallin (O74489; by similarity)
- Sus scrofa (Pig): CRYZ, Zeta-crystallin (Q0MVN8; by similarity)

Literature: PMID:1370456
